NPC2 lysosomal targeting and cholesterol transfer. (Mouse)
Organism: Mus musculus
Type: Gene Ontology causal activity model
Gene products: Igf2r, M6pr, Npc2

Activities:
1. cargo receptor activity, enabled by M6pr [PMID 16177447]
   input: Npc2 [PMID 16177447]
   occurs in: trans-Golgi network membrane [PMID 16177447]
   part of: protein targeting to lysosome [PMID 16177447]
   indirectly positively regulates (+) step 3 (Npc2 cholesterol transfer activity) [PMID 16177447]

2. cargo receptor activity, enabled by Igf2r [PMID 16177447]
   input: Npc2 [PMID 16177447]
   occurs in: trans-Golgi network membrane [PMID 16177447]
   part of: protein targeting to lysosome [PMID 16177447]
   indirectly positively regulates (+) step 3 (Npc2 cholesterol transfer activity) [PMID 16177447]

3. cholesterol transfer activity, enabled by Npc2 [PMID 26296895]
   cholesterol (located in late endosome lumen) => cholesterol (located in late endosome lumen) [PMID 26296895]
   occurs in: late endosome lumen [PMID 16177447]
   part of: intracellular cholesterol transport [PMID 16177447]